Glycolysis in Synechococcus sp. (strain CC9902)

Class: Carbohydrate degradation

Sub-pathway: D-glyceraldehyde 3-phosphate and glycerone phosphate from D-glucose
Step 2 of 4: Glucose-6-phosphate isomerase, gene pgi (Syncc9902_1105), UniProt Q3AXV8, EC 5.3.1.9
  alpha-D-glucose 6-phosphate = beta-D-fructose 6-phosphate [RHEA:11816]
  Location: Cytoplasm
  Evidence for the pathway: by sequence model

Sub-pathway: D-glyceraldehyde 3-phosphate from glycerone phosphate
Step 1 of 1: Triosephosphate isomerase, gene tpiA (Syncc9902_0830), UniProt Q3AYN1, EC 5.3.1.1
  D-glyceraldehyde 3-phosphate = dihydroxyacetone phosphate [RHEA:18585]
  Location: Cytoplasm
  Function: Involved in the gluconeogenesis. Catalyzes stereospecifically the conversion of dihydroxyacetone phosphate (DHAP) to D-glyceraldehyde-3-phosphate (G3P).
  Evidence for the pathway: by sequence model

Sub-pathway: pyruvate from D-glyceraldehyde 3-phosphate
Step 2 of 5: Phosphoglycerate kinase, gene pgk (Syncc9902_2143), UniProt Q3AVX6, EC 2.7.2.3
  (2R)-3-phosphoglycerate + ATP = (2R)-3-phospho-glyceroyl phosphate + ADP [RHEA:14801]
  Location: Cytoplasm
  Evidence for the pathway: by sequence model
Step 4 of 5: Enolase, gene eno (Syncc9902_2161), UniProt Q3AVW5, EC 4.2.1.11
  (2R)-2-phosphoglycerate = phosphoenolpyruvate + H2O [RHEA:10164]
  Cofactors: Mg(2+)
  Location: Cytoplasm. Secreted. Cell surface
  Function: Catalyzes the reversible conversion of 2-phosphoglycerate (2-PG) into phosphoenolpyruvate (PEP). It is essential for the degradation of carbohydrates via glycolysis.
  Evidence for the pathway: by sequence model
